MNXR154135: 7-methyl-3-hydroxy-octanoyl-ACP hydro-lyase

Reaction: 7-methyl-3-hydroxy-octanoyl-ACP (MNXM1092012) = 7-methyl-trans-oct-2-enoyl-ACP (MNXM1092015) + H2O (WATER)
Not balanced or not checked.
Compounds:
- 7-methyl-3-hydroxy-octanoyl-ACP (MNXM1092012; biggM:7m3hoACP)
- 7-methyl-trans-oct-2-enoyl-ACP (MNXM1092015; biggM:7mto2eACP)
- H2O (WATER; mnx:WATER), H2O, charge 0, SMILES [H]O[H]

The same reaction in each source database:
- BiGG 7M3HOACPL (7-methyl-3-hydroxy-octanoyl-ACP hydro-lyase): H2O H2O + 7-methyl-trans-oct-2-enoyl-ACP = 7-methyl-3-hydroxy-octanoyl-ACP
